Reaction catalysed:
- L-seryl-[tau protein] + ATP = O-phospho-L-seryl-[tau protein] + ADP + H(+)
- L-threonyl-[tau protein] + ATP = O-phospho-L-threonyl-[tau protein] + ADP + H(+)
Rhea reactions: L-seryl-[tau protein] + ATP = O-phospho-L-seryl-[tau protein] + ADP + H(+) (RHEA:12801); L-threonyl-[tau protein] + ATP = O-phospho-L-threonyl-[tau protein] + ADP + H(+) (RHEA:53904)
Cofactors recorded on its proteins: Mg(2+) (18)

Swiss-Prot proteins (43 in 15 organisms):
- Bos taurus (Bovine): CSNK1D (P35508)
- Caenorhabditis briggsae: gsk-3 (A8X5H5)
- Caenorhabditis elegans: gsk-3 (Q9U2Q9)
- Dictyostelium discoideum (Social amoeba): glkA (Q55C57), gskA (P51136)
- Drosophila melanogaster (Fruit fly): gskt (P83101)
- Homo sapiens (Human): PRKAA1 (Q13131), BRSK1 (Q8TDC3), BRSK2 (Q8IWQ3), GSK3A (P49840), GSK3B (P49841), CSNK1D (P48730), MARK1 (Q9P0L2), MARK2 (Q7KZI7), PHKG1 (Q16816)
- Mus musculus (Mouse): Prkaa1 (Q5EG47), Brsk1 (Q5RJI5), Brsk2 (Q69Z98), Gsk3a (Q2NL51), Gsk3b (Q9WV60), Csnk1d (Q9DC28), Mark1 (Q8VHJ5), Mark2 (Q05512), Phkg1 (P07934)
- Oryctolagus cuniculus (Rabbit): CSNK1D (P81123), PHKG1 (P00518)
- Pongo abelii (Sumatran orangutan) (Pongo pygmaeus abelii): PRKAA1 (Q5RDH5), CSNK1D (Q5RC72)
- Rattus norvegicus (Rat): Prkaa1 (P54645), Brsk1 (B2DD29), Brsk2 (D3ZML2), Gsk3a (P18265), Gsk3b (P18266), Csnk1d (Q06486), Mark1 (O08678), Mark2 (O08679), Phkg1 (P13286)
- Spermophilus citellus (European ground squirrel) (Citellus citellus): GSK3B (Q5YJC2)
- Sus scrofa (Pig): PRKAA1 (Q09136)
- Trypanosoma brucei brucei (strain 927/4 GUTat10.1): GSK3 (Q388M1)
- Xenopus laevis (African clawed frog): gsk3b (Q91757), csnk1d (Q5BP74)
- Xenopus tropicalis (Western clawed frog) (Silurana tropicalis): csnk1d (Q6P647)

This is EC 2.7.11.26, [tau protein] kinase.
Other names: [tau-protein] kinase; glycogen synthase kinase-3beta; GSK; protein tau kinase; tau kinase; tau-tubulin kinase; TPK; TTK
Class: Transferases (EC 2.-.-.-) > Transferring phosphorus-containing groups (EC 2.7.-.-) > Protein-serine/threonine kinases (EC 2.7.11.-)
Comments:
- Activated by tubulin.
- Involved in the formation of paired helical filaments, which are the main fibrous component of all fibrillary lesions in brain and are associated with Alzheimer's disease.
- Formerly EC 2.7.1.135.
